Pathway figure: Enzymatic synthesis of hydrogen sulfide
Paper: Novel Insights Into Hydrogen Sulfide–Mediated Cytoprotection. John W. Calvert, et al. Antioxid Redox Signal. 2010 May 15;12(10):1203-1217. PMC2864658, F2

Caption: Enzymatic synthesis of hydrogen sulfide. The physiological production of H2S in mammalian systems has been attributed to three enzymes that are part of the cysteine biosynthesis pathway. Cystathionine β-synthase (CBS) is predominantly found in the brain, nervous system, and liver. It produces H2S through a reaction involving the generation of cystathionine from homocysteine, serine, and cysteine. Cystathionine γ-lyase (CGL or CSE) is found in the vasculature and live. It produces H2S through a reaction involving the generation of L-cysteine, pyruvate, and ammonia from L-cystathionine and cysteine. 3-Mercaptopyruvate sulfur transferase (3MST) has been reported to be localized in the mitochondria and can be found in the brain and vasculature. It produces H2S through a reaction involving the generation of pyruvate from 3-mercaptopyruvate (3MP). The 3MP is provided through the metabolism of cysteine and α-ketoglutarate (α-KG) by cysteine aminotransferase (CAT). These enzymes regulate the physiological levels of H2S observed in the bloodstream and tissues and are critical for H2S homeostasis. (For interpretation of the references to color in this figure legend, the reader is referred to the web version of this article at www.liebertonline.com/ars).
